Ligand: b-Endorphin (made or released through POMC)
Organism: Homo sapiens

Receptors in cell-cell communication lists:
1. OPRD1 (Delta-type opioid receptor): listed by CellChatDB v2, CellPhoneDB v5; OPIOID signalling; non-protein signaling; Signaling by Proopiomelanocortin; ligand-receptor; PMID 29934561, 34724150
2. OPRK1 (Kappa-type opioid receptor): listed by CellChatDB v2, CellPhoneDB v5; OPIOID signalling; non-protein signaling; Signaling by Proopiomelanocortin; ligand-receptor; PMID 29934561, 34724150
3. OPRM1 (Mu-type opioid receptor): listed by CellChatDB v2, CellPhoneDB v5; OPIOID signalling; non-protein signaling; Signaling by Proopiomelanocortin; ligand-receptor; PMID 29934561, 34724150